PRE2 (SGD:S000006307)
GO-CAM causal activity model. Organism: Saccharomyces cerevisiae S288C.

Annotated activities:
- PRE2 has endopeptidase activity [PMID 9312134]
- PRE2 acts in proteasome-mediated ubiquitin-dependent protein catabolic process [PMID 11545745]
- PRE2 acts in proteasomal ubiquitin-independent protein catabolic process [PMID 19162040]
- PRE2 acts in proteasome core complex assembly [PMID 8808631]
Other statements:
- PRE2 (located in cytosol) [PMID 26928762]
- PRE2 (located in nucleus) [PMID 26928762]
- PRE2 (part of proteasome core complex, beta-subunit complex) [PMID 9087403]